NO has pre- and postsynaptic effects in ACs
Nitric oxide promotes GABA release by activating a voltage-independent Ca2+ influx pathway in retinal amacrine cells. J. Wesley Maddox, et al. J Neurophysiol. 2017 Mar 1;117(3):1185-1199. PMC5340885, Fig. 11

NO has pre- and postsynaptic effects in ACs. A, left: simplified cartoon of a GABAergic AC (light shading) in the retina receiving excitatory glutamatergic input from a bipolar cell (BC) and presynaptic to another AC. Right: NO synthesis in a NOS expressing AC (dark shading) can elicit changes in both pre- and postsynaptic processes. B: expanded view of the box in A, depicting presynaptic and postsynaptic effects of NO. Top: activation of a Ca2+-dependent isoform of NOS (eNOS or nNOS) produces NO (1). NO activates a voltage-independent Ca2+-permeable plasma membrane channel, possibly via S-nitrosylation (S-NO?) of a TRPC channel, to admit Ca2+ into the presynaptic terminal (2). Ca2+ elevations in the presynaptic terminal lead to increased vesicle fusion events and GABA release (3) onto its postsynaptic partner. VGCC, voltage-gated Ca2+ channel; GluR, ionotropic glutamate receptor. Bottom: NO diffuses into the postsynaptic terminal and induces Cl− release from acidic organelles (4) (). Increased Cl− concentration in the postsynaptic terminal reverses the Cl− gradient, converting typical GABAergic inhibition into depolarization (5) (). Depolarization (+) leads to activation of VGCCs in an adjacent presynaptic site in the same process (6). Ca2+ influx through activated VGCCs leads to enhanced GABA release (7). The postsynaptic partner that is downstream from the targets of NO will experience increased inhibition (8).

Automatic matches of the figure's words to Homo sapiens gene names (unchecked): ADCY4, GABRD, ADCY10, GABRB2, GABRB3, ADCY8, GABRE, GABRG1, GABRA5, GABRR3, GABRB1, ADCY6, ADCY7, ADCY2, GABRA1, ADCY9, GABRA4, NOS1, GABRA6, ADCY5, NOS2, ADCY1, GABRG2, GABRG3, GABRA2, GABRQ, GABRR2, ADCY3, NOS3, GABRP, GABRA3, GABRR1
